Scheme representing the metabolic pathway of permethrin in rat liver []
Effects of Mitragynine and a Crude Alkaloid Extract Derived from Mitragyna speciosa Korth. on Permethrin Elimination in Rats. Kachamas Srichana, et al. Pharmaceutics. 2015 Jun;7(2):10-26. PMC4491648, Figure 2

Automatic matches of the figure's words to Homo sapiens gene names (unchecked): ADH5, ADH1A, ADH4, CES3, ADHFE1, ADH1C, ADH1B, ALDH3A1, ALDH5A1, ALDH1A1, ALDH9A1, ALDH3B1, ADH7, ALDH1A2, ALDH3A2, ALDH7A1, ALDH2, ADH6, ALDH1A3
